# hyphal wall protein
KEGG ortholog K19900
Symbol: HWP1, RBT1

Functional classification
KEGG Orthology (KO) > Brite Hierarchies > Protein families: signaling and cellular processes > Glycosylphosphatidylinositol (GPI)-anchored proteins
Glycosylphosphatidylinositol (GPI)-anchored proteins > Others

References
Sundstrom P et al. Essential role of the Candida albicans transglutaminase substrate, hyphal wall protein 1, in lethal oroesophageal candidiasis in immunodeficient mice. J Infect Dis 185:521-30 (2002) doi:10.1086/338836
Braun BR et al. Identification and characterization of TUP1-regulated genes in Candida albicans. Genetics 156:31-44 (2000)
